Organism: Homo sapiens
Specific function: Transporter that mediates the import of cysteine into melanosomes, thereby regulating skin pigmentation (PubMed:33208952). In melanosomes, cysteine import is required both for normal levels of cystine, the oxidized dimer of cysteine, and provide cysteine for the production of the cysteinyldopas used in pheomelanin synthesis, thereby regulating skin pigmentation (PubMed:33208952). Also catalyzes import of cysteine into lysosomes in non-pigmented cells (PubMed:33208952).

Associated metabolites
Cystine

Gene Ontology
Biological process: organic substance transport; carbohydrate transport; melanin biosynthetic process; cysteine transmembrane transport; negative regulation of melanin biosynthetic process; pigment metabolic process involved in pigmentation; regulation of melanin biosynthetic process
Cellular component: lysosome; integral to plasma membrane; melanosome membrane; melanosome; late endosome; lysosomal membrane
Molecular function: symporter activity; cysteine transmembrane transporter activity

References
PMID 15489334, PMID 15057824, PMID 22814378, PMID 25732826, PMID 29025994, PMID 30664655

Protein: Major facilitator superfamily domain-containing protein 12 (gene MFSD12, UniProt Q6NUT3, HMDBP12819)